Cholic acid
Organism: Mus musculus

Receptors in cell-cell communication lists:
- Gpbar1 (G protein-coupled bile acid receptor 1): listed by MEBOCOST; metabolite receptor